Cori cycle
Organism: Bos taurus. WikiPathways WP3114.
This pathway was inferred from Homo sapiens pathway WP1946 with a 63.0% conversion rate.
Classified as: energy metabolic pathway

Interactions:
- Insulin catalyses SLC2A4
- G3P leads to G3P
- G3P -- Xylulose
- G3P leads to 1, 3 Bisphosphate Glycerate (catalysed by GAPDH)
- 1, 3 Bisphosphate Glycerate is converted to 3 Phosphoglycerate (catalysed by PGK1:PGK2 complex)
- 3 Phosphoglycerate leads to 2 Phosphoglycerate (catalysed by PGAM1)
- 2 Phosphoglycerate is converted to Phosphoenol Pyruvate (catalysed by Enolase; this step binds H₂O)
- Phosphoenol Pyruvate leads to Pyruvate (catalysed by Pyruvate Kinase)
- Pyruvate leads to Lactate (also taking part, side not shown in the drawing: Pyruvate; catalysed by LDHA)
- Pyruvate leads to [Kreb's Cycle] [mitochondria]
- Lactate is converted to Pyruvate (catalysed by LDHA)
- Pyruvate is converted to G6P
- G6P leads to Glucose
- G6P is converted to Glycogen
- Glucose leads to G6P
- Glucose binds G6P
- Glucose -- SLC2A1
- Glucose modifies G6P (catalysed by HK1)
- SLC2A1 is converted to G6P (catalysed by HK1)
- G6P is converted to Pyruvate
- G6P is converted to 6P Gluconic Acid Lactone (catalysed by G6PD)
- G6P leads to Fructose 6P (catalysed by GPI)
- Glycogen is converted to G6P
- 6P Gluconic Acid Lactone leads to 6P Gluconate (catalysed by Gluconolactonase)
- 6P Gluconate is converted to Rubulose (catalysed by G6PD)
- Rubulose is converted to Xylulose (catalysed by Epimerase)
- Rubulose leads to Ribose (catalysed by Isomerase)
- Xylulose leads to G3P
- G3P leads to Fructose 6P
- Fructose 6P -- Fructose 6P
- Fructose 6P is converted to Fructose 1,6-bisphosphate (catalysed by PFKP)
- Fructose 1,6-bisphosphate leads to DHAP
- Fructose 1,6-bisphosphate is converted to G3P (catalysed by ALDOA)
- DHAP is converted to G3P (catalysed by TPI1)
- Ribose leads to Sedoheptulose
- Sedoheptulose leads to Erythrose
- Erythrose is converted to Fructose 6P
- Fructose 6P leads to Fructose 6P
- NAD+ -- NADH
- ADP -- ATP
- Alanine leads to Pyruvate (catalysed by GPT)
- Alanine -- Pyruvate (catalysed by GPT)

Also drawn, without a connecting line: SLC2A1; SLC2A2

Genes and proteins (16): TPI1, SLC2A4, GPI, GPT, HK1, SLC2A1, G6PD, PGAM1, LDHA, SLC2A2, GAPDH, PFKP, ALDOA, PGK1, TALDO1, PGK2

Metabolites: 6P Gluconate, 1, 3 Bisphosphate Glycerate, G6P (HMDB0001401), NAD+ (CHEBI:15846), Alanine (CHEBI:16977), 3 Phosphoglycerate, Fructose 6P, Xylulose (CHEBI:27353), Rubulose, Glycogen (CHEBI:28087), Pyruvate (CHEBI:15361), Fructose 6P (HMDB0000124), Fructose 1,6-bisphosphate (HMDB0001058), DHAP, 2 Phosphoglycerate, G6P, NADH (CHEBI:16908), G3P, G3P (HMDB0001112), Lactate (CHEBI:24996), Sedoheptulose (CHEBI:16802), Phosphoenol Pyruvate, Glucose (HMDB0000122), H₂O (CHEBI:15377), 6P Gluconic Acid Lactone, Ribose (CHEBI:33942), Pyruvate, Erythrose, ATP, ADP, Glycogen

Linked pathways: Kreb's Cycle; Glycogenolysis; Glycogenesis; Glycolosis; Gluconeogenesis
Diagram labels: Adipose; Brain; Muscle; RBC; Liver